# pre-mRNA-splicing factor CWC2
KEGG ortholog K27398
Symbol: CWC2

Functional classification:
KEGG Orthology (KO) > Brite Hierarchies > Protein families: genetic information processing > Spliceosome
Spliceosome > Complex B > Other components > Prp19-related factors

Genes in model organisms:
Saccharomyces cerevisiae (budding yeast): CWC2
Schizosaccharomyces pombe (fission yeast): cwf2

References:
McGrail JC et al. The RNA binding protein Cwc2 interacts directly with the U6 snRNA to link the nineteen complex to the spliceosome during pre-mRNA splicing. Nucleic Acids Res 37:4205-17 (2009) PMID:19435883
